# 4-Hydroxycinnamyl alcohol 4-D-glucoside
KEGG compound C05855
Also called: p-Coumaryl alcohol 4-O-glucoside

Properties:
  Formula: C15H20O7
  Exact mass: 312.1209
  Mol weight: 312.31

Reactions:
  UDP-glucose + 4-Coumaryl alcohol <=> UDP + 4-Hydroxycinnamyl alcohol 4-D-glucoside (R04005, EC 2.4.1.111)
  4-Hydroxycinnamyl alcohol 4-D-glucoside + H2O <=> 4-Coumaryl alcohol + D-Glucose (R04006, EC 3.2.1.126)

Pathways:
  Phenylpropanoid biosynthesis (map00940)
  Biosynthesis of secondary metabolites (map01110)

Classification:
  Phytochemical compounds > Phenylpropanoids > Monolignols > Paracoumaryl alcohol derivatives

Cross-references:
  PubChem: 8148
  ChEBI: 27588
  J-GLOBAL: J712.075C
